ID signaling
Organism: Homo sapiens. WikiPathways WP53.
Classified as: signaling pathway; Inhibitor of DNA binding signaling pathway

The Inhibitor of DNA binding (ID) proteins belong to the class V HLH family of transcription factors. Four ID proteins (ID 1-4)are known in humans. Unlike the basic HLH (bHLH) transcription factors, ID proteins lack the basic DNA binding region. They can heterodimerize with class I bHLH transcription factors to form inactive complexes. They thus act as dominant negative inhibitors of the class I bHLH transcription factors. They are also capable of regulating the activity of class II HLH transcription factors. Since, class I and II HLH proteins regulate the expression of cell type-specific genes and differentiated phenotype, ID proteins are thought to regulate the cross-talk between the pathways involved in cell growth and differentiation. Aberrant expression of ID proteins are found in many primary tumors and are found to regulate many steps in cancer progression including neo-angiogenesis, invasion and migration, proliferation and growth, cell-cell interaction and differentiation. These include head and neck squamous cell carcinoma, esophageal squamous cell carcinoma, melanoma, hepatocellular carcinonoma, pancreatic cancer, ovarian cancer, cervical cancer, breast cancer  and prostate cancer. Among the transcription factors that ID proteins associate with are the Ets family members (ELKs)  and paired box family (PAXs). They can also bind to the retinoblastoma and retinoblastoma-like proteins (RBLs), which are thought to be tumor suppressors. IDs can also be phosphorylated by CDK2.
  
Please access this pathway at NetSlim database.

If you use this pathway, please cite following paper:
Kandasamy, K., Mohan, S. S., Raju, R., Keerthikumar, S., Kumar, G. S. S., Venugopal, A. K., Telikicherla, D., Navarro, J. D., Mathivanan, S., Pecquet, C., Gollapudi, S. K., Tattikota, S. G., Mohan, S., Padhukasahasram, H., Subbannayya, Y., Goel, R., Jacob, H. K. C., Zhong, J., Sekhar, R., Nanjappa, V., Balakrishnan, L., Subbaiah, R., Ramachandra, Y. L., Rahiman, B. A., Prasad, T. S. K., Lin, J., Houtman, J. C. D., Desiderio, S., Renauld, J., Constantinescu, S. N., Ohara, O., Hirano, T., Kubo, M., Singh, S., Khatri, P., Draghici, S., Bader, G. D., Sander, C., Leonard, W. J. and Pandey, A. (2010). NetPath: A public resource of curated signal transduction pathways.  Genome Biology . 11:R3.

Steps of the pathway (the order is not curated; it follows the arrows of the diagram):
1. Receptor -> ID1/ ID2/ ID3 protein expression (dashed line)
2. ID1 -> ELK4 + ELK1 (ID1 interacts with SAP1 in Cos-7 cells.)
3. ID2 {P} -> PAX2 (ID2 interacts with PAX2 in NIH 3T3 and Cos-7 cells.)
4. CCNE1 -> ID3 {P}
5. ID3 {P} -> SREBF1 + PAX5
6. ID3 {P} -> MYOD1 + ELK1 (ID3 interacts with MYOD1 in HeLa cells.)

Also drawn, without a connecting line: CDK2

Gene products (16): RBL1, RB1, ELK3, PAX5, MYOD1, PAX8, ELK1, RBL2, ID3, ELK4, CCNE1, PAX2, CDK2, SREBF1, ID2, ID1

Diagram labels: LEGEND; mRNA; Protein; Enzyme complex; Protein-protein interaction; Leads to through unknown mechanism; Positive regulation of gene expression; Negative regulation of gene expression; Auto catalysis; Acetylation; Deacetylation; Phosphorylation; Dephosphorylation; Sumoylation; Desumoylation; Ubiquitination; Deubiquitination; Methylation; Demethylation; Regulation of gene expression; Palmitoylation; Proteolytic cleavage; Inhibition; Transport; Induced catalysis
References:
- Kandasamy K et al. (2010) NetPath: a public resource of curated signal transduction pathways. Genome Biol. PMID 20067622